transmembrane protein 107
KEGG ortholog K22764
Symbol: TMEM107

Diseases
Meckel syndrome (H00261)
Oral-facial-digital syndrome (H00454)
Joubert syndrome and related disorders (H00530)

Functional classification
KEGG Orthology (KO) > Brite Hierarchies > Protein families: signaling and cellular processes > Cilium and associated proteins
Cilium and associated proteins > Primary cilia and associated proteins > MKS complex

Genes in model organisms
Homo sapiens (human): TMEM107
Mus musculus (house mouse): Tmem107
Caenorhabditis elegans (nematode): tmem-107
Rattus norvegicus (rat): Tmem107
Danio rerio (zebrafish): tmem107, tmem107l

References
Shylo NA et al. TMEM107 Is a Critical Regulator of Ciliary Protein Composition and Is Mutated in Orofaciodigital Syndrome. Hum Mutat 37:155-9 (2016) PMID:26518474
